RHEA:30567: tetrahydrosarcinapterin synthase

Enzyme classification: EC 6.3.2.33, tetrahydrosarcinapterin synthase
Equation: 5,6,7,8-tetrahydromethanopterin + L-glutamate + ATP = 5,6,7,8-tetrahydrosarcinapterin + ADP + phosphate + H(+)
Left side:
- 5,6,7,8-tetrahydromethanopterin [5,6,7,8-tetrahydromethanopterin(3−)]: CHEBI:58103; formula C30H42N6O16P, charge -3; SMILES C[C@@H]1Nc2nc(N)[nH]c(=O)c2N[C@H]1[C@@H](C)Nc1ccc(C[C@H](O)[C@H](O)[C@H](O)CO[C@H]2O[C@H](COP(=O)([O-])O[C@@H](CCC(=O)[O-])C(=O)[O-])[C@@H](O)[C@H]2O)cc1
- L-glutamate [L-glutamate(1−)]: CHEBI:29985; formula C5H8NO4, charge -1; SMILES [NH3+][C@@H](CCC(=O)[O-])C(=O)[O-]
- ATP [ATP(4−)]: CHEBI:30616; formula C10H12N5O13P3, charge -4; SMILES Nc1ncnc2c1ncn2[C@@H]1O[C@H](COP(=O)([O-])OP(=O)([O-])OP(=O)([O-])[O-])[C@@H](O)[C@H]1O
Right side:
- 5,6,7,8-tetrahydrosarcinapterin [5,6,7,8-tetrahydrosarcinapterin(4−)]: CHEBI:59924; formula C35H48N7O19P, charge -4; SMILES C[C@@H]1Nc2nc(N)[nH]c(=O)c2N[C@H]1[C@@H](C)Nc1ccc(C[C@H](O)[C@H](O)[C@H](O)CO[C@H]2O[C@H](COP(=O)([O-])O[C@@H](CCC(=O)[O-])C(=O)N[C@@H](CCC(=O)[O-])C(=O)[O-])[C@@H](O)[C@H]2O)cc1
- ADP [ADP(3−)]: CHEBI:456216; formula C10H12N5O10P2, charge -3; SMILES Nc1ncnc2c1ncn2[C@@H]1O[C@H](COP(=O)([O-])OP(=O)([O-])[O-])[C@@H](O)[C@H]1O
- phosphate [hydrogenphosphate]: CHEBI:43474; formula HO4P, charge -2; SMILES O=P([O-])([O-])O
- H(+) [hydron]: CHEBI:15378; formula H, charge 1; SMILES [H+]
Reaction SMILES (left to right): [H][C@@]1([C@@H](C)NC2=CC=C(C[C@H](O)[C@H](O)[C@H](O)CO[C@H]3O[C@H](COP(=O)([O-])O[C@@H](CCC(=O)[O-])C(=O)[O-])[C@@H](O)[C@H]3O)C=C2)NC2=C(N=C(N)NC2=O)N[C@H]1C.[NH3+][C@@H](CCC(=O)[O-])C(=O)[O-].NC1=NC=NC2=C1N=CN2[C@@H]1O[C@H](COP(=O)([O-])OP(=O)([O-])OP(=O)([O-])[O-])[C@@H](O)[C@H]1O>>[H][C@@]1([C@@H](C)NC2=CC=C(C[C@H](O)[C@H](O)[C@H](O)CO[C@H]3O[C@H](COP(=O)([O-])O[C@@H](CCC(=O)[O-])C(=O)N[C@@H](CCC(=O)[O-])C(=O)[O-])[C@@H](O)[C@H]3O)C=C2)NC2=C(N=C(N)NC2=O)N[C@H]1C.NC1=NC=NC2=C1N=CN2[C@@H]1O[C@H](COP(=O)([O-])OP(=O)([O-])[O-])[C@@H](O)[C@H]1O.O=P([O-])([O-])O.[H+]
Status: approved, chemically balanced.
Cross-references: MetaCyc RXN-11103; KEGG R09594

Enzymes curated in Swiss-Prot (4 proteins, 4 organisms):
- Methanocaldococcus jannaschii (strain ATCC 43067 / DSM 2661 / JAL-1 / JCM 10045 / NBRC 100440) (Methanococcus jannaschii): mptN, Tetrahydromethanopterin:alpha-L-glutamate ligase (Q58037; experimental; PMID:12909715)
- Methanococcus maripaludis (strain DSM 14266 / JCM 13030 / NBRC 101832 / S2 / LL): mptN, Tetrahydromethanopterin:alpha-L-glutamate ligase (Q6LZC7)
- Methanosarcina acetivorans (strain ATCC 35395 / DSM 2834 / JCM 12185 / C2A): mptN, Tetrahydromethanopterin:alpha-L-glutamate ligase (Q8TKX5)
- Methanosarcina mazei (strain ATCC BAA-159 / DSM 3647 / Goe1 / Go1 / JCM 11833 / OCM 88) (Methanosarcina frisia): mptN, Tetrahydromethanopterin:alpha-L-glutamate ligase (Q8Q0M5)

Literature: PMID:12909715
